# FruR regulon

Organism: Streptococcus pneumoniae TIGR4
Source: RegPrecise 3
Regulator type: Transcription factor
Regulation mode: repressor
Size: 3 genes in 1 operons
Method: comparative genomics reconstruction; positions are relative to the first gene's start codon

Regulated operons:
Operon fruR-fruB-fruA
  Sites: TGATAGATTTTGAAAGAAAA at -93 (score 5.8); TGAAAGAAAATGATAAAAAA at -83 (score 5.4); TGATAAAAAATGCTTGACTT at -73 (score 5.5)
  fruR (SP_0875): Fructose utilization transcriptional regulator FruR, DeoR family
  fruB (SP_0876): 1-phosphofructokinase (EC 2.7.1.56)
  fruA (SP_0877): Fructose-specific PTS, EIIABC component (EC 2.7.1.69)

Biological process: Fructose utilization
Effector: Fructose-6-phosphate
Regulator family: DeoR
Regulator locus tag: SP_0875
Regulog: FruR - Streptococcaceae
